Protein: SPDEF (SAM pointed domain containing ETS transcription factor)
Species: Homo sapiens
Database: PhosphoSitePlus regulatory sites
Protein type: DNA-binding; Motility/polarity/chemotaxis; Nuclear receptor co-regulator; Transcription factor
UniProt: O95238

Modified sites with a known effect (3):
- S238 phosphorylation: SEESWTDsEVDSSCS | function: protein degradation | process: cell motility, induced | note: enhances migration and invasion of prostate cancer cells | PMID 26885618
- S242 phosphorylation: WTDSEVDsSCSGQPI | function: protein degradation | process: cell motility, induced | note: enhances migration and invasion of prostate cancer cells | PMID 26885618
- S243 phosphorylation: TDSEVDSsCSGQPIH | function: protein degradation | process: cell motility, induced | note: enhances migration and invasion of prostate cancer cells | PMID 26885618
